Menaquinone biosynthetic pathway
Biosynthesis of Menaquinone (Vitamin K2) and Ubiquinone (Coenzyme Q). R. Meganathan, et al. EcoSal Plus. ;3(2):10.1128/ecosalplus.3.6.3.3. PMC4172378, F4

Menaquinone biosynthetic pathway. Each compound in the pathway is identified by its abbreviation and a Roman numeral. CHA, chorismate; ICHA, isochorismate; SS-TPP, succinic semialdehyde-TPP, R1 = pyrimidine component of TPP, R2 = CH3, R3 = CH2CH2 OP2O63−; SEPHCHC, 2-succinyl-5-enolpyruvyl-6-hydroxy-3-cyclohexene-1-carboxylate; SHCHC, 2-succinyl-6-hydroxy-2,4-cyclohexadiene-1-carboxylate; OSB, o-succinylbenzoate; OSB-CoA; o-succinylbenzoyl-CoA; DHNA-CoA, 1,4-dihydroxy-2-napththoyl-CoA; DHNA, 1,4-dihydroxy-2-napththoate; DMK-8, demethylmenaquinone (may be initially formed as a quinol). MK-8, menaquinone; SAM, S-adenosylmethionine; SAH, S-adenosylhomocysteine. The genes encoding the enzymes are shown for each reaction followed by their location on the chromosome in min. The gene encoding the thioesterase for the conversion of DHNA-CoA (compound XI) to DHNA (compound XII) remains to be identified and is shown as men? ?.

Possible Homo sapiens genes, matched automatically to the figure's text: TCFL5, EBP, ELL, ATP8A2, EGFR, ENAH, ACSM3, COX8A
